# Benzoylacetyl-CoA
KEGG compound C07118
Also called: Benzoylacetyl coenzyme A

Properties
Formula: C30H42N7O18P3S
Exact mass: 913.1520
Mol weight: 913.68

Reactions
3-Oxo-3-phenylpropanoate + CoA + ATP <=> Diphosphate + Benzoylacetyl-CoA + AMP (R05452, EC 6.2.1.-)
Benzoylacetyl-CoA + CoA <=> Benzoyl-CoA + Acetyl-CoA (R05506, EC 2.3.1.16, 2.3.1.-)

Pathways
Ethylbenzene degradation (map00642)
Microbial metabolism in diverse environments (map01120)
Degradation of aromatic compounds (map01220)

Cross-references
PubChem: 9329
ChEBI: 27388
J-GLOBAL: J2.764.903C
